MNXR116008: L-pipecolate dehydrogenase

Reaction: a reduced two electron carrier (MNXM36) + L-1-piperideine-6-carboxylate (MNXM748) = L-pipecolate (MNXM684) + Acceptor (MNXM8975)
Not balanced or not checked.
EC numbers: 1.5.99.3 (L-pipecolate dehydrogenase)

The same reaction in each source database:
- MetaCyc L-PIPECOLATE-DEHYDROGENASE-RXN: L-pipecolate + an oxidized electron carrier = 1-piperideine 6-carboxylate + a reduced two electron carrier + H+
- ModelSEED rxn20014 (L-pipecolate dehydrogenase; L-PIPECOLATE-DEHYDROGENASE-RXN.c; L-pipecolate:(acceptor) 1,6-oxidoreductase; L-pipecolate:acceptor 1,6-oxidoreductase): L-Pipecolate + Acceptor = H+ + delta1-Piperideine-6-L-carboxylate + Donor-H2
